Caption: “Reversed Proton Relay” catalytic pathway and intermediate capture. The red potential comes from experiments and the blue potential comes from calculations
Paper: Elucidating the reversed proton relay mechanism: dual regulatory role of pendant carboxylates relevant to water oxidation. Taolue Liu, et al. Chem Sci. 2025 Oct 30;17(1). PMC12599386, F4
Pathway figure: “Reversed Proton Relay” catalytic pathway and intermediate capture. The red potential comes from experiments and the blue potential comes from calculations
